Reaction: a cis-methoxy-C59-meroacyl-[acp] (MNXM10978) = a cis-delta19-37-hydroxy-38-methyl-C57:1-[acp] (MNXM8435)
Not balanced or not checked.
Compounds:
- a cis-methoxy-C59-meroacyl-[acp] (MNXM10978; metacycM:cis-19-CP-37-Mex-38-Me-C59-ACPs), C73H139N3O10PS*2, charge -1, SMILES [*]N[C@@H](COP(=O)([O-])OCC(C)(C)[C@@H](O)C(=O)NCCC(=O)NCCSC(=O)CCCCCCCCCCCCCCCCC[C@@H]1C[C@@H]1CCCCCCCCCCCCCCCCC(OC)C(C)CCCCCCCCCCCCCCCCCC)C([*])=O
- a cis-delta19-37-hydroxy-38-methyl-C57:1-[acp] (MNXM8435; metacycM:cis-D19-37-OH-38-Me-C57-1-ACPs), C71H135N3O10PS*2, charge -1, SMILES [*]N[C@@H](COP(=O)([O-])OCC(C)(C)[C@@H](O)C(=O)NCCC(=O)NCCSC(=O)CCCCCCCCCCCCCCCCC/C=C\CCCCCCCCCCCCCCCCC(O)C(C)CCCCCCCCCCCCCCCCCC)C([*])=O

The same reaction in each source database:
- ModelSEED: a cis-delta19-37-hydroxy-38-methyl-C57:1-[acp] = a cis-methoxy-C59-meroacyl-[acp]

Names: cis-delta19-37-hydroxy-38-methyl-C57:1-[acp] reductase; RXN1G-2544.c
EC numbers: 2.1.1.-
Source identifiers: ModelSEED rxn26598
MetaNetX MNXR177817
